MNXR115023: L-alpha-hydroxyglutarate dehydrogenase

Reaction: 2-oxoglutarate + a reduced two electron carrier = (S)-2-hydroxyglutarate + Acceptor
Not balanced or not checked.
EC numbers: 1.1.99.2 (L-2-hydroxyglutarate dehydrogenase)

The same reaction in each source database:
- MetaCyc 2-HYDROXYGLUTARATE-DEHYDROGENASE-RXN: (S)-2-hydroxyglutarate + an oxidized electron carrier = 2-oxoglutarate + a reduced two electron carrier
- ModelSEED rxn17388 (L-alpha-hydroxyglutarate dehydrogenase; (S)-2-hydroxyglutarate:(acceptor) 2-oxidoreductase; (S)-2-hydroxyglutarate:acceptor 2-oxidoreductase; 2-HYDROXYGLUTARATE-DEHYDROGENASE-RXN.c; 2-hydroxyglutarate dehydrogenase; L-alpha-hydroxyglutarate:NAD+ 2-oxidoreductase; alpha-hydroxyglutarate dehydrogenase; alpha-hydroxyglutarate dehydrogenase (NAD+ specific); alpha-hydroxyglutarate oxidoreductase; alpha-ketoglutarate reductase; hydroxyglutaric dehydrogenase): (S)-2-Hydroxyglutarate + Acceptor = 2-Oxoglutarate + Donor-H2
